Candidate Homo sapiens genes, from OCR of the figure and alias matching: STK3, FLNC, RASGRP1, RASA2, MEF2C, FGFR4, GADD45G, PDGFA, RPS6KA3, NFKB1, FGFR1, MYC, FAS, TP53, DUSP6, IKBKG, AKT2, MKNK2, TRAF2, CHUK, PPP3CB, BRAF, TRADD, ELK4, ARRB2

Caption: Interactions among 38 DEGs involved in the MAPK signaling pathway. In this PPI network, proteins were represented as nodes and the interactions between two proteins denoted as edges. Active interaction sources: textmining, experiments, databases, coexpression, neighborhood, gene fusion, and cooccurrence. The thickness of the line connecting two genes indicates the strength of the data support.
Paper: Identification and Characterization of MAPK Signaling Pathway Genes and Associated lncRNAs in the Ileum of Piglets Infected by Clostridium perfringens Type C. Ruirui Luo, et al. Biomed Res Int. 2020;2020:8496872. PMC7443001, F4
Pathway figure: Interactions among 38 DEGs involved in the MAPK signaling pathway
